Organism: Homo sapiens

Ligands in cell-cell communication lists:
1. GABA (made or released through SLC32A1+GAD1): listed by CellPhoneDB v5; Signaling by GABA; ligand-receptor
2. GABA (made or released through SLC32A1+GAD2): listed by CellPhoneDB v5; Signaling by GABA; ligand-receptor
3. GABA (made or released through SLC6A1+GAD1): listed by CellPhoneDB v5; Signaling by GABA; ligand-receptor
4. GABA (made or released through SLC6A1+GAD2): listed by CellPhoneDB v5; Signaling by GABA; ligand-receptor
5. GABA (made or released through SLC6A11+GAD1): listed by CellPhoneDB v5; Signaling by GABA; ligand-receptor
6. GABA (made or released through SLC6A11+GAD2): listed by CellPhoneDB v5; Signaling by GABA; ligand-receptor
7. GABA (made or released through SLC6A12+GAD1): listed by CellPhoneDB v5; Signaling by GABA; ligand-receptor
8. GABA (made or released through SLC6A12+GAD2): listed by CellPhoneDB v5; Signaling by GABA; ligand-receptor
9. GABA (made or released through SLC6A13+GAD1): listed by CellPhoneDB v5; Signaling by GABA; ligand-receptor
10. GABA (made or released through SLC6A13+GAD2): listed by CellPhoneDB v5; Signaling by GABA; ligand-receptor
11. GABA (made or released through SLC6A6+GAD1): listed by CellPhoneDB v5; Signaling by GABA; ligand-receptor
12. GABA (made or released through SLC6A6+GAD2): listed by CellPhoneDB v5; Signaling by GABA; ligand-receptor
13. GABA (made or released through SLC6A8+GAD1): listed by CellPhoneDB v5; Signaling by GABA; ligand-receptor
14. GABA (made or released through SLC6A8+GAD2): listed by CellPhoneDB v5; Signaling by GABA; ligand-receptor
15. GAD1+SLC32A1: listed by OmniPath ligrecextra; PMID 23038269, 34417930
16. GAD1+SLC6A1: listed by OmniPath ligrecextra; PMID 23038269, 34417930
17. GAD1+SLC6A11: listed by OmniPath ligrecextra; PMID 23038269, 34417930
18. GAD1+SLC6A12: listed by OmniPath ligrecextra; PMID 23038269, 34417930
19. GAD1+SLC6A13: listed by OmniPath ligrecextra; PMID 23038269, 34417930
20. GAD1+SLC6A6: listed by OmniPath ligrecextra; PMID 23038269, 34417930
21. GAD1+SLC6A8: listed by OmniPath ligrecextra; PMID 23038269, 34417930
22. GAD2+SLC32A1: listed by OmniPath ligrecextra; PMID 23038269, 34417930
23. GAD2+SLC6A1: listed by OmniPath ligrecextra; PMID 23038269, 34417930
24. GAD2+SLC6A11: listed by OmniPath ligrecextra; PMID 23038269, 34417930
25. GAD2+SLC6A12: listed by OmniPath ligrecextra; PMID 23038269, 34417930
26. GAD2+SLC6A13: listed by OmniPath ligrecextra; PMID 23038269, 34417930
27. GAD2+SLC6A6: listed by OmniPath ligrecextra; PMID 23038269, 34417930
28. GAD2+SLC6A8: listed by OmniPath ligrecextra; PMID 23038269, 34417930
29. SLC32A1+GAD1: listed by CellChatDB v2; GABA-A signalling; non-protein signaling; PMID 34417930, 23038269
30. SLC32A1+GAD2: listed by CellChatDB v2; GABA-A signalling; non-protein signaling; PMID 34417930, 23038269
31. SLC6A1+GAD1: listed by CellChatDB v2; GABA-A signalling; non-protein signaling; PMID 34417930, 23038269
32. SLC6A1+GAD2: listed by CellChatDB v2; GABA-A signalling; non-protein signaling; PMID 34417930, 23038269
33. SLC6A11+GAD1: listed by CellChatDB v2; GABA-A signalling; non-protein signaling; PMID 34417930, 23038269
34. SLC6A11+GAD2: listed by CellChatDB v2; GABA-A signalling; non-protein signaling; PMID 34417930, 23038269
35. SLC6A12+GAD1: listed by CellChatDB v2; GABA-A signalling; non-protein signaling; PMID 34417930, 23038269
36. SLC6A12+GAD2: listed by CellChatDB v2; GABA-A signalling; non-protein signaling; PMID 34417930, 23038269
37. SLC6A13+GAD1: listed by CellChatDB v2; GABA-A signalling; non-protein signaling; PMID 34417930, 23038269
38. SLC6A13+GAD2: listed by CellChatDB v2; GABA-A signalling; non-protein signaling; PMID 34417930, 23038269
39. SLC6A6+GAD1: listed by CellChatDB v2; GABA-A signalling; non-protein signaling; PMID 34417930, 23038269
40. SLC6A6+GAD2: listed by CellChatDB v2; GABA-A signalling; non-protein signaling; PMID 34417930, 23038269
41. SLC6A8+GAD1: listed by CellChatDB v2; GABA-A signalling; non-protein signaling; PMID 34417930, 23038269
42. SLC6A8+GAD2: listed by CellChatDB v2; GABA-A signalling; non-protein signaling; PMID 34417930, 23038269

Receptor: GABRA1+GABRB3